Data on one enzyme class from the literature (BRENDA) (part 4 of 4)
Reaction: ATP + L-isoleucine + tRNAIle = AMP + diphosphate + L-isoleucyl-tRNAIle

Shepherd, J.; Ibba, M. Relaxed substrate specificity leads to extensive tRNA mischarging by Streptococcus pneumoniae class I and class II aminoacyl-tRNA synthetases (2014), mBio, 5, e01656-14 .
Organisms: Streptococcus pneumoniae, Streptococcus pneumoniae D39 / NCTC 7466
Natural substrates and products: ATP + L-isoleucine + tRNAIle -> AMP + diphosphate + L-isoleucyl-tRNAIle [Streptococcus pneumoniae, Streptococcus pneumoniae D39 / NCTC 7466]; pneumococcal enzyme IleRS robustly mischarges its cognate tRNA with Leu and Val, comparative Streptomyces pneumoniae IleRS-catalyzed (mis)charging of wild-type and G16C tRNAIle with isoleucine, leucine, or valine, overview. IleRS has a weak posttransfer editing activity against LeutRNAIle. The G16C mutation in pneumococcal tRNAIle, is implicated in the editing of Val-tRNAIle by IleRS [Streptococcus pneumoniae, Streptococcus pneumoniae D39 / NCTC 7466]
Substrates and products: analysis of the aminoacylation profiles of class I isoleucyl-tRNA synthetase (IleRS) [Streptococcus pneumoniae, Streptococcus pneumoniae D39 / NCTC 7466]
Cofactors: ATP [Streptococcus pneumoniae]
Metals and ions: Mg2+ (required) [Streptococcus pneumoniae]
Function: evolution (the enzyme belongs to the class I amino acyl-tRNA synthetases (aaRS)) [Streptococcus pneumoniae]; physiological function (aminoacyl-tRNA synthetases provide the first step in protein synthesis quality control by discriminating cognate from noncognate amino acid and tRNA substrates. While substrate specificity is enhanced in many instances by cis- and transediting pathways, it has been revealed that in organisms such as Streptococcus pneumoniae some aminoacyl tRNA synthetases display significant tRNA mischarging activity. Pneumococcal IleRS mischarges tRNAIle with both Val and Leu in a tRNA sequence-dependent manner. IleRS substrate specificity is achieved in an editing-independent manner, indicating that tRNA mischarging is only significant under growth conditions where Ile is depleted. Adaptive misaminoacylation may contribute significantly to the viability of this pathogen during amino acid starvation) [Streptococcus pneumoniae]
Cloning: gene ileS, recombinant expression of N-terminally His6-tagged enzyme in Escherichia coli strain BL21(DE3), and overexpression in Escherichia coli strain B834(DE3) as selenomethionine-labeled protein [Streptococcus pneumoniae]
Purification: recombinant N-terminally His6-tagged enzyme from Escherichia coli strain BL21(DE3) by nickel affinity chromatography [Streptococcus pneumoniae]

Kermgard, E.; Yang, Z.; Michel, A.M.; Simari, R.; Wong, J.; Ibba, M.; Lazazzera, B.A. Quality control by isoleucyl-tRNA synthetase of Bacillus subtilis is required for efficient sporulation (2017), Sci. Rep., 7, 41763 .
Organisms: Bacillus subtilis, Bacillus subtilis BAL4574
Natural substrates and products: ATP + L-isoleucine + tRNAIle -> AMP + diphosphate + L-isoleucyl-tRNAIle [Bacillus subtilis, Bacillus subtilis BAL4574]
Cofactors: ATP [Bacillus subtilis]
Metals and ions: Mg2+ (required) [Bacillus subtilis]
Function: malfunction (mutant ileS(T233P) allows tRNAIle mischarging while retaining wild-type Ile-tRNAIle synthesis activity. The growth rate of the ileS(T233P) strain BAL4571 is not significantly different from wild-type strain BAL4574. The ileS(T233P) strain is observed to exhibit a significant defect in formation of environmentally resistant spores. The sporulation defect ranges from 3fold to 30fold and is due to a delay in activation of early sporulation genes. The loss of aminoacylation quality control in the ileS(T233P) strain results in the inability to compete with a wild-type strain under selective conditions that require sporulation. The quality control-defective IleRS mutant is defective in expressing genes activated by the master regulator of sporulation, Spo0A. Phenotype, overview. Spo0A is the first transcription factor to become active, through phosphorylation by a phosphorelay, in the sporulation regulatory cascade) [Bacillus subtilis]; physiological function (isoleucyl-tRNA synthetase (IleRS) is an aminoacyl-tRNA synthetase whose essential function is to aminoacylate tRNAIle with isoleucine. Like some other aminoacyl-tRNA synthetases, IleRS can mischarge tRNAIle and correct this misacylation through a separate post-transfer editing function, biological significance of this editing function. The quality control function of IleRS is required in Bacillus subtilis for efficient sporulation and editing by aminoacyl-tRNA synthetases may be important for survival under starvation/nutrient limitation conditions. Isoleucine-tRNA synthetase (IleRS) possesses quality control functions that discriminate between isoleucine, the non-cognate amino acid valine, and the non-proteinogenic amino acids, norvaline, a by-product of branched-chain amino acid synthesis, and homocysteine (Hcy), a by-product from degradation of S-adenosylhomocysteine by LuxS in bacteria) [Bacillus subtilis]
Variants: T233P (site-directed mutagenesis, mutant ileS(T233P) allows tRNAIle mischarging while retaining wild-type Ile-tRNAIle synthesis activity. The growth rate of the ileS(T233P)strain is not significantly different from wild-type. The ileS(T233P) strain is observed to exhibit a significant defect in formation of environmentally resistant spores. The sporulation defect ranges from 3fold to 30fold and is due to a delay in activation of early sporulation genes. The loss of aminoacylation quality control in the ileS(T233P) strain results in the inability to compete with a wild-type strain under selective conditions that require sporulation) [Bacillus subtilis]
Cloning: subcloning and expression of wild-type and mutant enzymes in Escherichia coli Top10 cells [Bacillus subtilis]

Enzyme: EC 6.1.1.5: isoleucine-tRNA ligase.
Shepherd 2014, Protein: ileS (Q04JB0) [Streptococcus pneumoniae, Streptococcus pneumoniae D39 / NCTC 7466]
Shepherd 2014, Names used: IleRS [Streptococcus pneumoniae]; ileS [Streptococcus pneumoniae]; Isoleucyl-tRNA synthetase [Streptococcus pneumoniae]
Kermgard 2017, Protein: a derivative of the JH642 strain [Bacillus subtilis, Bacillus subtilis BAL4574]
Kermgard 2017, Names used: IleRS [Bacillus subtilis]; Isoleucyl-tRNA synthetase [Bacillus subtilis]